MNXR188233: Hydroxymethylglutaryl CoA reversible mitochondrial transport

Reaction: (3S)-3-hydroxy-3-methylglutaryl-CoA [side 1] = (3S)-3-hydroxy-3-methylglutaryl-CoA [side 2]
Mass and charge balanced. Transport between compartments.
Compounds:
- (3S)-3-hydroxy-3-methylglutaryl-CoA (MNXM1104235; chebi:43074), C27H39N7O20P3S, charge -5, SMILES CC(C)(COP(=O)([O-])OP(=O)([O-])OC[C@H]1O[C@@H](N2C=NC3=C2N=CN=C3N)[C@H](O)[C@@H]1OP(=O)([O-])[O-])[C@@H](O)C(=O)NCCC(=O)NCCSC(=O)C[C@@](C)(O)CC(=O)[O-]

The same reaction in each source database:
- BiGG HMGCOAtm (Hydroxymethylglutaryl CoA reversible mitochondrial transport): Hydroxymethylglutaryl CoA C27H39N7O20P3S [mitochondrion] = Hydroxymethylglutaryl CoA C27H39N7O20P3S [cytosol]
- BiGG HMGCOAtx (Hydroxymethylglutaryl-CoA reversible peroxisomal transport): Hydroxymethylglutaryl CoA C27H39N7O20P3S [peroxisome] = Hydroxymethylglutaryl CoA C27H39N7O20P3S [cytosol]
- ModelSEED rxn09743 (Transport of (S)-3-hydroxy-3-methylglutaryl-CoA, mitochondrial; Hydroxymethylglutaryl-CoA reversible transport; Transport of (S)-3-hydroxy-3-methylglutaryl-CoA; U140): HMG-CoA [inside] = HMG-CoA [outside]
- VMH HMGCOAtm: Hydroxymethylglutaryl-CoA [cytosol] => Hydroxymethylglutaryl-CoA [mitochondrion]
- VMH HMGCOAtx: Hydroxymethylglutaryl-CoA [cytosol] => Hydroxymethylglutaryl-CoA [peroxisome]
